Candidate Homo sapiens genes, from OCR of the figure and alias matching: ERG, SHH, TRG
Candidate Mus musculus genes, from OCR of the figure and alias matching: Erg, Shh, Eo

Caption: The integrated ERK, PKA, YAP/TAZ, and SHH signaling drives mammalian cortical expansion and lineage diversification. A) Cortical RG subtypes in mouse at E16.5. B) At GW22, human cortical RGs primarily consist of: oRGs in the OSVZ, generating upper‐layer PyNs; E‐tRGs in the VZ, producing cortical ependymal glial cells; T‐tRGs in the VZ, giving rise to Tri‐IPCs, which sequentially differentiate into astrocytes, oligodendrocytes, and cortically derived olfactory bulb interneurons. C) During corticogenesis, cortical RGs adopt one of three distinct developmental trajectories, each regulated by specific signaling pathways: ERK/PKA upregulation in RGs results in sustained neurogenesis with concomitant suppression of gliogenesis; YAP/TAZ upregulation in RGs results in generating ependymal cells; enhanced SHH signaling in RGs results in generating Tri‐IPCs. Note that during cortical evolution, ERK/PKA signaling becomes the dominant pathway in human cortical oRGs via a self‐reinforcing feedback loop that actively suppresses both YAP and SHH signaling. This evolutionary adaptation confers two critical advantages: an enhanced self‐renewal capacity in human cortical oRGs and a prolonged neurogenic period in RGs. More importantly, ERK signaling exhibits a rostral‐high to caudal‐low gradient in the cortex, which promotes the expansion of the prefrontal cortex. Collectively, these mechanisms drive the dramatic expansion of neuronal output, neocortical volume, and the prefrontal cortex—defining features of human cortical evolution. This also demonstrates that cortical neurogenesis, gliogenesis, and evolutionary expansion constitute an integrated biological program, rather than independent processes. This program is coordinated by ERK, PKA, YAP/TAZ, and SHH signaling, which collectively form a tripartite repressive network
Paper: Integrated ERK‐PKA‐YAP/TAZ‐SHH Signaling Orchestrates Cortical Radial Glia Identity and Lineage Diversification. Zhuangzhi Zhang, et al. Adv Sci (Weinh). 2026 Jan;13(5). PMC12850263, F7
Pathway figure: Integrated ERK, PKA, YAP/TAZ, and SHH signaling drives mammalian cortical expansion and lineage diversification
